N-(benzyloxycarbonyl)-phenylalanyl-tyrosinal
organism not stated, Comparative Toxicogenomics Database, MeSH C101290

N-(benzyloxycarbonyl)-phenylalanyl-tyrosinal results in decreased activity of protein:
- CTSL (PMID 30964885)
